Identification of Signal Pathways and Hub Genes of Pulmonary Arterial Hypertension by Bioinformatic Analysis
Identification of Signal Pathways and Hub Genes of Pulmonary Arterial Hypertension by Bioinformatic Analysis. Rui-Qi Wei, et al. Can Respir J. 2022;2022:1394088. PMC9444450, F4

Significant pathway enrichment of DEGs and PPI network analyses of DEGs in lung tissues of PAH patients. (a) Significant pathway enrichment of DEGs, blue represents the signaling pathway, green represents downregulated genes, and red represents upregulated genes. (b) PPI network analyses of DEGs in lung tissues of PAH patients. DEGs are shown in orange. Most significant hub genes according to the highest number of connections, are arranged in the outermost circle.

Automatic matches of the figure's words to Homo sapiens gene names (unchecked): DIAPH2, FGF7, RAMP2, CLTC, CDK1, DHX9, FN1, IGF1, TOP1, NUCLEOLIN, FRS2, CUL3, HSP90AA1, LRPPRC, EGFR, HIF1A, CDC5L, DDX21, MDM2, CAND1, TOP2A, PNN, LRRK2, CFTR
Automatic matches of the figure's words to Mus musculus gene names (unchecked): Diaph2, Fgf7, Ramp2, cac, Cltc, Cdk1, Dhx9, Fn1, Igf1, Top1, Nucleolin, Frs2, Cul3, Hsp90aa1, Lrpprc, Egfr, Hif1a, Cdc5l, Ddx21, Mdm2, Cand1, Top2a, Pnn, Lrrk2, Cftr
